cohumulone
Type: natural product

Targets:
- TAS2R1 [TAS2R1] (agonist; pEC50 6.7; human)
- TAS2R40 [TAS2R40] (agonist; pEC50 7.4; human)